MNXR197339: 2-octaprenyl-6-methoxyphenol hydroxylase (anaerobic)

Reaction: NADH + 2-methoxy-6-(all-trans-octaprenyl)benzene-1,4-diol + 3 H(+) + 2 ADP + 2 phosphate = 2-methoxy-6-(all-trans-octaprenyl)phenol + 2 ATP + NAD(+) + 3 H2O
Mass and charge balanced.
Compounds:
- NADH (MNXM10; chebi:57945), C21H27N7O14P2, charge -2, SMILES NC(=O)C1=CN([C@@H]2O[C@H](COP(=O)([O-])OP(=O)([O-])OC[C@H]3O[C@@H](N4C=NC5=C4N=CN=C5N)[C@H](O)[C@@H]3O)[C@@H](O)[C@H]2O)C=CC1
- 2-methoxy-6-(all-trans-octaprenyl)benzene-1,4-diol (MNXM1372539; chebi:60655), C47H72O3, charge 0, SMILES COC1=C(O)C(C/C=C(\C)CC/C=C(\C)CC/C=C(\C)CC/C=C(\C)CC/C=C(\C)CC/C=C(\C)CC/C=C(\C)CCC=C(C)C)=CC(O)=C1
- H(+) (MNXM1; mnx:PROTON), H, charge 1, SMILES [H+]
- ADP (MNXM40333; chebi:456216), C10H12N5O10P2, charge -3, SMILES NC1=NC=NC2=C1N=CN2[C@@H]1O[C@H](COP(=O)([O-])OP(=O)([O-])[O-])[C@@H](O)[C@H]1O
- phosphate (MNXM9; chebi:43474), HO4P, charge -2, SMILES [H]OP(=O)([O-])[O-]
- 2-methoxy-6-(all-trans-octaprenyl)phenol (MNXM1368664; chebi:1235), C47H72O2, charge 0, SMILES COC1=CC=CC(C/C=C(\C)CC/C=C(\C)CC/C=C(\C)CC/C=C(\C)CC/C=C(\C)CC/C=C(\C)CC/C=C(\C)CCC=C(C)C)=C1O
- ATP (MNXM3; chebi:30616), C10H12N5O13P3, charge -4, SMILES NC1=NC=NC2=C1N=CN2[C@@H]1O[C@H](COP(=O)([O-])OP(=O)([O-])OP(=O)([O-])[O-])[C@@H](O)[C@H]1O
- NAD(+) (MNXM8; chebi:57540), C21H26N7O14P2, charge -1, SMILES NC(=O)C1=CC=C[N+]([C@@H]2O[C@H](COP(=O)([O-])OP(=O)([O-])OC[C@H]3O[C@@H](N4C=NC5=C4N=CN=C5N)[C@H](O)[C@@H]3O)[C@@H](O)[C@H]2O)=C1
- H2O (WATER; mnx:WATER), H2O, charge 0, SMILES [H]O[H]

The same reaction in each source database:
- ModelSEED rxn09043 (2-octaprenyl-6-methoxyphenol hydroxylase (anaerobic); OMPHHX3): 3 H2O + 2 ATP + NAD + 2-Octaprenyl-6-methoxyphenol = NADH + 2 ADP + 2 Phosphate + 3 H+ + 2-Octaprenyl-6-methoxy-1,4-benzoquinol
